VCPIP1 (valosin containing protein (p97)/p47 complex interacting protein 1)
Signalling relations curated in SPIKE. Organism: Homo sapiens.

- Interacts with: SMAD9 (Y2H) [PMID 15231748]